Stxbp1 SNARE assembly (rat)
Organism: Rattus norvegicus
Type: Gene Ontology causal activity model
Gene products: Stx1a, Stxbp1, Unc13a, Vamp2

Activities in causal order:
1. syntaxin-1 binding, enabled by Stxbp1 [pmid:26030875]
   part of: SNARE complex assembly [pmid:26030875]
   provides input for step 2 (Unc13a protein-containing complex binding) [pmid:26030875]
2. protein-containing complex binding, enabled by Unc13a [pmid:26030875]
   input: Stx1a [pmid:26030875]
   part of: positive regulation of SNARE complex assembly [pmid:26030875]
   provides input for step 3 (Vamp2 SNARE binding) [pmid:9030619]
3. SNARE binding, enabled by Vamp2 [PMID 9030619]
   part of: SNARE complex assembly [PMID 9030619]
Other statements:
- SNAP receptor activity (part of membrane fusion) [PMID 22810233]